RBMX2
Organism: Homo sapiens
Identifier: Q9Y388
Protein name: RNA-binding motif protein, X-linked 2

Regulation collected from pathway and interaction resources:
1. Binding partners, no direction known: BUD13 [HINT, IntAct, Lit-BM-17; PMID 29360106, 29361316, 33243851, 33509932, 33961781, 22365833]

Intercellular roles and location: intracellular